# Tpt1 (tumor protein, translationally-controlled 1)

Organism: Mus musculus
Source: PhosphoSitePlus regulatory sites

Modified sites with a known effect (2):
- S46 phosphorylation: TEGAIDDsLIGGNAS | domain TCTP | function: phosphorylation | process: cell cycle regulation; apoptosis, altered; cytoskeletal reorganization | PMID 12167714
- S64 phosphorylation: PEGEGTEsTVVTGVD | domain TCTP | process: cell cycle regulation; apoptosis, inhibited; cytoskeletal reorganization | PMID 12167714

Protein type: Calcium-binding; Microtubule-binding
UniProt: P63028
